Disruption of the Chitin Biosynthetic Pathway Results in Significant Changes in the Cell Growth Phenotypes and Biosynthesis of Secondary Metabolites of Monascus purpureus
Disruption of the Chitin Biosynthetic Pathway Results in Significant Changes in the Cell Growth Phenotypes and Biosynthesis of Secondary Metabolites of Monascus purpureus. Meng Shu, et al. J Fungi (Basel). 2022 Sep;8(9):910. PMC9503372, F9

The regulated pathways after knockout of the chs6 gene in parent strain M. purpureus LQ-6 during submerged fermentation at the fermentation prophase (A) and logarithmic stage of fermentation (B).

Candidate Homo sapiens genes, from OCR of the figure and alias matching: GIP, FAS, ARL1, CA1
